CoA Biosynthesis in Synechocystis sp. PCC 6803
Subsystem of iSynCJ816, a genome-scale metabolic model of Synechocystis sp. PCC 6803. It holds 1 reaction and 1 gene.
The model file names no subsystems; reactions are grouped by the subsystem or pathway that their identifiers have in BiGG, VMH, KEGG or MetaCyc, so a group may be only a fragment of its pathway.

- D-4'-Phosphopantothenate + ATP C10H12N5O13P3 + L-Cysteine → N-((R)-4-Phosphopantothenoyl)-L-cysteine + AMP C10H12N5O7P + H+ + Diphosphate in the cytosol. 4'-Phosphopantothenate:L-cysteine ligase (EC 6.3.2.5), encoded by coaBC.